Curated chemical-gene interactions, Comparative Toxicogenomics Database
Organism: Mus musculus

The compound binds to protein:
- Ptgdr2 (PMID 21916510)

Compound: (4-chloro-2-((2-methyl-5-(propylsulfonyl)phenyl)ethynyl)phenoxy)acetic acid (MeSH C568957)
